Relations of Homo sapiens CASS4 in Comparative Toxicogenomics Database, through Pathway Commons

CASS4 is affected by Licochalcone B [PMID 33647349]; S-(1,2-dichlorovinyl)-L-cysteine [PMID 35811015]; aflatoxin B1 [PMID 27153756, 30157460]; all-trans-retinoic acid [PMID 33167477]; aristolochic acid A [PMID 33212167]; benzo[a]pyrene [PMID 30157460, 32234424]; benzo[e]pyrene [PMID 30157460]; bisphenol A [PMID 25181051, 25594700, 28079927, 29275510]; cisplatin [PMID 27392435]; folic acid [PMID 21867686, 25629700]; leflunomide [PMID 28988120]; lipopolysaccharide [PMID 35811015]; methapyrilene [PMID 30157460]; paracetamol [PMID 26690555]; silicon dioxide [PMID 25895662]; urethane [PMID 28818685]; valproic acid [PMID 29154799].